Regulated entity: CC2D1A
Type: protein
Organism: Homo sapiens
Identifier: Q6P1N0
Protein name: Coiled-coil and C2 domain-containing protein 1A

Curated causal relations that act on it:
- CDK1 (Cyclin-dependent kinase 1) up-regulates the activity of CC2D1A by phosphorylation at Ser208 (PASTPTYsPAPTQPA); acting in CyclinB/CDK1.
  Evidence (PMID 20171170; nucleus): We identified the Ser208 residue of Aki1 as a cyclin B1–Cdk1 phosphorylation site. Furthermore, cyclin B1–Cdk1 inhibitor treatment was shown to attenuate the level of Aki1 in complex with Scc1, suggesting that Aki1 phosphorylation by cyclin B1–Cdk1 contributes to Aki1–Scc1 complex formation.
- CyclinB/CDK1 (complex: CDK1, CCNB1) up-regulates the activity of CC2D1A by phosphorylation at Ser208 (PASTPTYsPAPTQPA).
  Evidence (PMID 20171170; nucleus): We identified the Ser208 residue of Aki1 as a cyclin B1–Cdk1 phosphorylation site. Furthermore, cyclin B1–Cdk1 inhibitor treatment was shown to attenuate the level of Aki1 in complex with Scc1, suggesting that Aki1 phosphorylation by cyclin B1–Cdk1 contributes to Aki1–Scc1 complex formation.